ModelSEED biochemistry: compounds

Danthron (cpd07201): formula C14H8O4, charge 0, mass 240.0; SMILES O=C1c2cccc(O)c2C(=O)c2c(O)cccc21; InChIKey QBPFLULOKWLNNW-UHFFFAOYSA-N; synonyms 1,8-Dihydroxyanthraquinone; Chrysazin; KEGG C10312
Chryso-obtusin glucoside (cpd07202): formula C25H28O12, charge 0, mass 520.0; SMILES COc1cc2c(c(OC)c1OC)C(=O)c1c(cc(C)c(O[C@@H]3O[C@H](CO)[C@@H](O)[C@H](O)[C@H]3O)c1OC)C2=O; InChIKey QBFJCZWBSLFTEE-UWBHIVAPSA-N; KEGG C10313
Chrysophanol 8-glucoside (cpd07205): formula C21H20O9, charge 0, mass 416.0; SMILES Cc1cc(O)c2c(c1)C(=O)c1cccc(O[C@@H]3O[C@H](CO)[C@@H](O)[C@H](O)[C@H]3O)c1C2=O; InChIKey WMMOMSNMMDMSRB-JNHRPPPUSA-N; synonyms Chrysophanol 8-O-beta-D-glucoside; KEGG C10316
Coleone A (cpd07206): formula C20H22O6, charge 0, mass 357.0; SMILES C=CC[C@]1(C)c2c(c(O)c3c(O)c(C(=C)C)c(O)c(O)c3c2C)OC1O; InChIKey OAHBWUBWTJAWJM-GFOWMXPYSA-N; KEGG C10317
Conocurvone (cpd07207): formula C60H56O11, charge 0, mass 950.0; SMILES CC(C)=CCC[C@]1(C)C=Cc2c(ccc3c2C(=O)C(=O)C(=c2c(O)c4ccc5c(c4c(O)c2=C2C(=O)C(=O)c4c(ccc6c4C=C[C@@](C)(CCC=C(C)C)O6)C2=O)C=C[C@@](C)(CCC=C(C)C)O5)C3=O)O1; InChIKey OSCJLVZVBNULGP-UPMPAGDASA-N; KEGG C10318
Heliosupine (cpd07208): formula C20H31NO7, charge 0, mass 397.0; SMILES C/C=C(/C)C(=O)O[C@H]1CCN2CC=C(COC(=O)C(O)([C@H](C)O)C(C)(C)O)[C@H]12; InChIKey HRSGCYGUWHGOPY-UKLMUADPSA-N; synonyms 7-Angelyl-9-echimidinylheliotridine; KEGG C10319
Cornudentanone (cpd07209): formula C22H34O5, charge 0, mass 378.0; SMILES CCCCCCCCCCCC(CC1=CC(=O)C=C(OC)C1=O)OC(C)=O; InChIKey JIUGZSYPFREDLG-UHFFFAOYSA-N; KEGG C10320
Heliotridine (cpd07210): formula C8H14NO2, charge 1, mass 155.0; SMILES OCC1=CC[NH+]2CC[C@H](O)[C@@H]12; InChIKey HJSJELVDQOXCHO-JGVFFNPUSA-O; KEGG C10321
Cyperaquinone (cpd07211): formula C14H10O4, charge 0, mass 242.0; SMILES C=C(C)c1cc2c(o1)C(=O)c1occ(C)c1C2=O; InChIKey KFMPVUGBZZOSGH-UHFFFAOYSA-N; synonyms 3-Methyl-6-prop-1-en-2-ylfuro[3,2-f][1]benzofuran-4,8-dione; KEGG C10322
Cypripedin (cpd07212): formula C16H12O5, charge 0, mass 284.0; SMILES COC1=CC(=O)c2c(ccc3c(OC)c(O)ccc23)C1=O; InChIKey BMYGDZTYQFCHKI-UHFFFAOYSA-N; KEGG C10323
Heliotrine (cpd07213): formula C16H28NO5, charge 1, mass 313.0; SMILES CO[C@H](C)C(O)(C(=O)OCC1=CC[NH+]2CC[C@H](O)[C@@H]12)C(C)C; InChIKey LMFKRLGHEKVMNT-UJDVCPFMSA-O; synonyms 9-Heliotrylheliotridine; KEGG C10324
Deoxylapachol (cpd07214): formula C15H14O2, charge 0, mass 226.0; SMILES C=C(C)C=Cc1cc(O)c2ccccc2c1O; InChIKey NOTKWVAAMOLGAQ-UHFFFAOYSA-N; KEGG C10325
Indicine (cpd07215): formula C15H26NO5, charge 1, mass 299.0; SMILES CC(C)C(O)(C(=O)OCC1=CC[NH+]2CC[C@@H](O)[C@@H]12)[C@H](C)O; InChIKey SFVVQRJOGUKCEG-XTWPYSKKSA-O; KEGG C10326
Digiferrugineol (cpd07216): formula C15H10O4, charge 0, mass 254.0; SMILES O=C1c2ccccc2C(=O)c2c1ccc(CO)c2O; InChIKey JCZCSQSSSAHDCB-UHFFFAOYSA-N; synonyms 1-Hydroxy-2-hydroxymethylanthraquinone; KEGG C10327
Integerrimine (cpd07217): formula C18H25NO5, charge 0, mass 335.0; SMILES C/C=C1\C[C@@H](C)[C@@](C)(O)C(=O)OCC2=CCN3CC[C@@H](OC1=O)[C@@H]23; InChIKey HKODIGSRFALUTA-IKZAEVNJSA-N; KEGG C10328
1,4-Dihydroxy-2-methylanthraquinone (cpd07218): formula C15H10O4, charge 0, mass 254.0; SMILES CC1=CC(=O)c2c(c(O)c3ccccc3c2O)C1=O; InChIKey UJZJXDQQMZKIML-UHFFFAOYSA-N; KEGG C10329
Intermedine (cpd07219): formula C15H26NO5, charge 1, mass 299.0; SMILES CC(C)C(O)(C(=O)OCC1=CC[NH+]2CC[C@@H](O)[C@@H]12)[C@@H](C)O; InChIKey SFVVQRJOGUKCEG-OPQSFPLASA-O; synonyms 9-(+)-Trachelanthylretronecine; KEGG C10330
2,6-Dimethoxybenzoquinone (cpd07220): formula C8H8O4, charge 0, mass 168.0; SMILES COC1=CC(=O)C=C(OC)C1=O; InChIKey OLBNOBQOQZRLMP-UHFFFAOYSA-N; synonyms 2,6-Dimetoxy-p-benzoquinone; 2,6-dimethoxy-1,4-benzoquinone; 2,6-dimethoxy-p-benzoquinone; KEGG C10331; MetaCyc CPD-14556
Diospyrin (cpd07221): formula C22H14O6, charge 0, mass 374.0; SMILES Cc1cc(O)c2c(c1)C(=O)C(c1c(C)cc3c(c1O)C(=O)C=CC3=O)=CC2=O; InChIKey WRFTYMHHWSAKSK-UHFFFAOYSA-N; KEGG C10332
Isatidine (cpd07222): formula C18H25NO7, charge 0, mass 367.0; SMILES C/C=C1/C[C@@H](C)[C@](O)(CO)C(=O)OCC2=CC[N+]3([O-])CC[C@@H](OC1=O)[C@@H]23; InChIKey IDIMIWQPUHURPV-WTWIWYCDSA-N; synonyms Retrorsine N-oxide; KEGG C10333
Dothistromin (cpd07223): formula C18H12O9, charge 0, mass 372.0; SMILES O=C1C=CC(=O)c2c1c(O)c1cc3c(c(O)c1c2O)[C@]1(O)C[C@H](O)O[C@@H]1O3; InChIKey ZXZJPAGMJVPCDF-AHBCHLHISA-N; KEGG C10334
Droserone (cpd07224): formula C11H7O4, charge -1, mass 203.0; SMILES C[C-]1C(=O)C(=O)c2c(O)cccc2C1=O; InChIKey XIQDLALEKCYQIE-UHFFFAOYSA-N; KEGG C10335
Isolycopsamine (cpd07225): formula C15H25NO5, charge 0, mass 299.0; SMILES CC(C)C(O)(C(=O)O[C@@H]1CCN2CC=C(CO)[C@H]12)[C@@H](C)O; InChIKey OMMHYUSJYAJBDU-BPGGGUHBSA-N; KEGG C10336
Dunnione (cpd07226): formula C15H14O3, charge 0, mass 242.0; SMILES CC1OC2=C(C(=O)C(=O)c3ccccc32)C1(C)C; InChIKey WGENOABUKBFVAA-UHFFFAOYSA-N; KEGG C10337
Echinone (cpd07227): formula C19H20O6, charge 0, mass 344.0; SMILES COc1c([C@H](CC=C(C)C)OC(C)=O)cc(O)c2c1C(=O)C=CC2=O; InChIKey SCIUCADXFKAPEB-INIZCTEOSA-N; synonyms 6-((1S)-1-(Acetyloxy)-4-methyl-3-pentenyl)-8-hydroxy-5-methoxy-1,4-naphthalenedione; KEGG C10338
Jacobine (cpd07228): formula C18H25NO6, charge 0, mass 351.0; SMILES C[C@@H]1C[C@@]2(O[C@H]2C)C(=O)O[C@@H]2CCN3CC=C(COC(=O)[C@]1(C)O)[C@H]23; InChIKey IAPHXJRHXBQDQJ-WKMWQDDRSA-N; KEGG C10339
Eleutherin (cpd07229): formula C16H16O4, charge 0, mass 272.0; SMILES COc1cccc2c1C(=O)C1=C(C[C@H](C)O[C@@H]1C)C2=O; InChIKey IAJIIJBMBCZPSW-DTWKUNHWSA-N; KEGG C10340
Lasiocarpine (cpd07230): formula C21H33NO7, charge 0, mass 411.0; SMILES C/C=C(/C)C(=O)O[C@H]1CCN2CC=C(COC(=O)C(O)([C@@H](C)OC)C(C)(C)O)[C@H]12; InChIKey QHOZSLCIKHUPSU-GTZNJGJUSA-N; synonyms 7-Angelyl-9-lasiocarpylheliotridine; KEGG C10341
Embelin (cpd07231): formula C17H26O4, charge 0, mass 293.0; SMILES CCCCCCCCC=CCc1c(O)c(O)cc(O)c1O; InChIKey HEWSUPQZJMBARR-UHFFFAOYSA-N; KEGG C10342
Latifoline (cpd07233): formula C20H27NO7, charge 0, mass 393.0; SMILES C/C=C(/C)C(=O)O[C@@H]1CCN2CC=C(COC(=O)[C@]3(O)[C@H](C)C(=O)O[C@@H]3C)[C@H]12; InChIKey LZKFLVDOCDILCY-CYSCPGKSSA-N; synonyms (+)-Latifoline; KEGG C10344
Emodin 8-glucoside (cpd07234): formula C21H20O10, charge 0, mass 431.0; SMILES Cc1cc(O)c2c(c1)C(=O)c1cc(O)cc(O[C@@H]3O[C@H](CO)[C@@H](O)[C@H](O)[C@H]3O)c1C2=O; InChIKey HSWIRQIYASIOBE-JNHRPPPUSA-N; synonyms 1-beta-D-Glucopyranosyloxy-3-methyl-6-hydroxy-8-hydroxy-9,10-anthraquinone; KEGG C10345
Frangulin A (cpd07235): formula C21H20O9, charge 0, mass 416.0; SMILES Cc1cc(O)c2c(c1)C(=O)c1cc(O[C@@H]3O[C@@H](C)[C@H](O)[C@@H](O)[C@H]3O)cc(O)c1C2=O; InChIKey DTTVUKLWJFJOHO-FUCRAMRQSA-N; KEGG C10346
Lycopsamine (cpd07236): formula C15H26NO5, charge 1, mass 299.0; SMILES CC(C)C(O)(C(=O)OCC1=CC[NH+]2CC[C@@H](O)[C@@H]12)[C@H](C)O; InChIKey SFVVQRJOGUKCEG-ZGFBFQLVSA-O; synonyms 9-Viridiflorylretronecine; KEGG C10347
Macrophylline (cpd07237): formula C13H22NO3, charge 1, mass 239.0; SMILES C/C=C(/C)C(=O)OC[C@@H]1[C@H]2CCC[NH+]2C[C@@H]1O; InChIKey LVZCTOQMFLAKLI-CSZIUDOQSA-O; KEGG C10348
Frangulin B (cpd07238): formula C20H18O9, charge 0, mass 402.0; SMILES Cc1cc(O)c2c(c1)C(=O)c1cc(O[C@@H]3OC[C@](O)(CO)[C@H]3O)cc(O)c1C2=O; InChIKey AEQMIFRODRFTJF-SLFFLAALSA-N; KEGG C10349
Monocrotaline (cpd07239): formula C16H23NO6, charge 0, mass 325.0; SMILES C[C@H]1C(=O)O[C@@H]2CCN3CC=C(COC(=O)[C@](C)(O)[C@]1(C)O)[C@H]23; InChIKey QVCMHGGNRFRMAD-XFGHUUIASA-N; KEGG C10350
Geranylbenzoquinone (cpd07240): formula C16H20O2, charge 0, mass 244.0; SMILES CC(C)=CCC/C(C)=C/CC1=CC(=O)C=CC1=O; InChIKey GAJSCEURGWVNBZ-NTUHNPAUSA-N; KEGG C10351
Hibiscoquinone A (cpd07241): formula C15H14O4, charge 0, mass 258.0; SMILES C=C(C)c1cc(O)c(C=O)c2c(O)c(O)c(C)cc12; InChIKey IVGDUALDUIUNPW-UHFFFAOYSA-N; KEGG C10352
Nemorensine (cpd07242): formula C18H28NO5, charge 1, mass 338.0; SMILES CC1C[C@]2(C)CC(=O)O[C@@H]3CC[NH+]4CC[C@H](COC(=O)[C@]1(C)O2)[C@H]34; InChIKey DNEINKNDPRUHLP-NDBJNJODSA-O; synonyms C(16a)-Homo-21-norsenecionan-11,16a-dione, 12,15-epoxy-1,2,15,20-tetrahydro-, (1alpha,12R,15R)-; KEGG C10353
2-Hydroxymethylanthraquinone (cpd07243): formula C15H10O3, charge 0, mass 238.0; SMILES O=C1c2ccccc2C(=O)c2cc(CO)ccc21; InChIKey JYKHAJGLEVKEAA-UHFFFAOYSA-N; synonyms Anthraquinone-2-methanol; KEGG C10354
Hypoxylone (cpd07244): formula C20H12O5, charge 0, mass 332.0; SMILES O=C1C(c2ccc(O)c3c(O)cccc23)=CC(=O)c2c(O)cccc21; InChIKey DWPXLJQPGHLLCH-UHFFFAOYSA-N; KEGG C10355
Otonecine (cpd07245): formula C9H16NO3, charge 1, mass 185.0; SMILES C[NH+]1C/C=C(/CO)C(=O)[C@H](O)CC1; InChIKey GRAGROPQORVALZ-VKWJFSHESA-O; synonyms (1R,4beta,7abeta)-2,3,5,7a-Tetrahydro-1,7a-dihydroxy-7-(hydroxymethyl)-4-methyl-1H-pyrrolizin-4-ium; 1H-Pyrrolizinium, 2,3,5,7a-tetrahydro-1,7a-dihydroxy-7-(hydroxymethyl)-4-methyl-, (1R-(1alpha,4beta,7abeta))-; KEGG C10356
Parsonsine (cpd07246): formula C22H33NO8, charge 0, mass 440.0; SMILES CC(C)[C@@]1(O)CC(=O)O[C@H](C)[C@@](O)(C(C)C)C(=O)OCC2=CCN3CC[C@@H](OC1=O)[C@@H]23; InChIKey MPPSDVYCCOJJIB-QCNRXRGQSA-N; KEGG C10357
Isodiospyrin (cpd07247): formula C22H13O6, charge -1, mass 374.0; SMILES C=c1cc2c(c([O-])c1=c1c(=C)cc(O)c3c(O)ccc(O)c13)C(=O)C=CC2=O; InChIKey PPWVBWAEOOFITD-UHFFFAOYSA-M; KEGG C10358
Petasitenine (cpd07248): formula C19H27NO7, charge 0, mass 382.0; SMILES C[C@@H]1C[C@]2(O[C@@H]2C)C(=O)O[C@@H]2CCN(C)C/C=C(/COC(=O)[C@]1(C)O)C2=O; InChIKey CZQLULNMKQAIQL-PFDMWMSASA-N; KEGG C10359
2-Isoprenylemodin (cpd07249): formula C20H18O5, charge 0, mass 337.0; SMILES C=c1cc(O)c2c(O)c3c(O)c(=CC=C(C)C)c(O)cc3c(O)c2c1; InChIKey HBYYJMBYOWLUGQ-UHFFFAOYSA-N; KEGG C10360
Phalaenopsine T (cpd07250): formula C20H28NO5, charge 1, mass 361.0; SMILES COC(=O)CC(O)(Cc1ccccc1)C(=O)OC[C@H]1CC[NH+]2CCC[C@@H]12; InChIKey DGURJYWVIFRGSZ-FUHIMQAGSA-O; KEGG C10361
Kigelinone (cpd07251): formula C14H10O5, charge 0, mass 258.0; SMILES C[C@H](O)c1cc2c(o1)C(=O)c1c(O)cccc1C2=O; InChIKey CKCXAMWUYPZVFL-LURJTMIESA-N; KEGG C10362
Platyphylline (cpd07252): formula C18H28NO5, charge 1, mass 338.0; SMILES C/C=C1/C[C@@H](C)[C@@](C)(O)C(=O)OC[C@H]2CC[NH+]3CC[C@@H](OC1=O)[C@@H]23; InChIKey BTHCJHQOYFUIMG-REYNEDSXSA-O; KEGG C10363
Retrorsine (cpd07253): formula C18H25NO6, charge 0, mass 351.0; SMILES C/C=C1/C[C@@H](C)[C@](O)(CO)C(=O)OCC2=CCN3CC[C@@H](OC1=O)[C@@H]23; InChIKey BCJMNZRQJAVDLD-CQRYIUNCSA-N; KEGG C10364
Knipholone (cpd07254): formula C24H18O8, charge 0, mass 433.0; SMILES COc1cc(O)c(-c2c(C)cc(O)c3c2C(=O)c2cccc(O)c2C3=O)c(O)c1C(C)=O; InChIKey DUENHQWYLVQDQK-UHFFFAOYSA-N; KEGG C10365
Lapachol (cpd07255): formula C15H14O3, charge 0, mass 241.0; SMILES C=C(C)C=Cc1c(O)c(O)c2ccccc2c1O; InChIKey KKMSFCOCDJAGRO-UHFFFAOYSA-N; KEGG C10366
beta-Lapachone (cpd07256): formula C15H14O3, charge 0, mass 242.0; SMILES CC1(C)CCC2=C(O1)c1ccccc1C(=O)C2=O; InChIKey QZPQTZZNNJUOLS-UHFFFAOYSA-N; KEGG C10367
Lawsone (cpd07257): formula C10H5O3, charge -1, mass 173.0; SMILES O=C1[CH-]C(=O)c2ccccc2C1=O; InChIKey PQCSWPAGMHHIRA-UHFFFAOYSA-N; synonyms 2-hydroxy-1,4-naphthoquinone; KEGG C10368; MetaCyc CPD-9608; reaction: 1-4-Dihydroxy-2-naphthoate <=> Lawsone (rxn25374)
Lucidin (cpd07258): formula C15H10O5, charge 0, mass 269.0; SMILES O=C1c2ccccc2C(=O)c2c1cc(O)c(CO)c2O; InChIKey AMIDUPFSOUCLQB-UHFFFAOYSA-N; KEGG C10369
Lucidin omega-methyl ether (cpd07259): formula C16H12O5, charge 0, mass 283.0; SMILES COCc1c(O)cc2c(c1O)C(=O)c1ccccc1C2=O; InChIKey OBAYLECORSQIQW-UHFFFAOYSA-N; synonyms 2-(Methoxymethyl)-1,3-dihydroxyanthraquinone; KEGG C10370
Mansonone C (cpd07260): formula C15H16O2, charge 0, mass 228.0; SMILES C=c1cc2c(=C(C)C)ccc(C)c2c(O)c1O; InChIKey CAHPLVAZXOFPQP-UHFFFAOYSA-N; synonyms 3,8-Dimethyl-5-isopropyl-1,2-naphthalenedione; KEGG C10371
9-Methoxy-alpha-lapachone (cpd07261): formula C16H16O4, charge 0, mass 272.0; SMILES COc1cccc2c(O)c3c(c(O)c12)OC(C)(C)C=C3; InChIKey FBPHLKNGRWCIMA-UHFFFAOYSA-N; KEGG C10372
5-O-Methylembelin (cpd07262): formula C18H28O4, charge 0, mass 307.0; SMILES CCCCCCCCC=CCc1c(O)c(O)cc(OC)c1O; InChIKey AOAUOVAMVSYTNU-UHFFFAOYSA-N; KEGG C10373